pi4kaa, phosphatidylinositol 4-kinase, catalytic, alpha a (Danio rerio)

Lipid-related gene in the LIPID MAPS Proteome Database (LMP012025). Gene ID 556956. UniProt Q49GP4.

Synonyms: pi4ka
Similarity: Contains PI3K/PI4K domain.
Similarity: Contains PIK helical domain.
GO function: kinase activity (IEA); phosphotransferase activity, alcohol group as acceptor (IEA)
GO process: phosphatidylinositol-mediated signaling (IEA); phosphatidylinositol phosphorylation (IEA)
Domains: Armadillo-type fold; Phosphatidylinositol 3-/4-kinase, catalytic domain; Phosphatidylinositol 3/4-kinase, conserved site; Phosphatidylinositol Kinase; Phosphoinositide 3-kinase, accessory (PIK) domain; Protein kinase-like domain